Glutamate formimidoyltransferase (Formimidoyltransferase cyclodeaminase, ftcd, UniProt F1QZ40)

Organism: not recorded

Reactions catalysed:
Formiminoglutamic acid + Tetrahydrofolic acid <=> 5-Formiminotetrahydrofolic acid + L-Glutamic acid